Hexadecanal (cpd00405) in ModelSEED biochemistry

formula C16H32O, charge 0, mass 240.0; SMILES CCCCCCCCCCCCCCCC=O; InChIKey NIOYUNMRJMEDGI-UHFFFAOYSA-N

Synonyms: 1-hexadecanal; 16-Hexadecanal; Palmitaldehyde; n-hexadecanal; palmitaldehyde; palmitoyl aldehyde

KEGG C00517; MetaCyc PALMITALDEHYDE; ChEBI 17600; BiGG hxdcal

Formed in:
- NAD + Hexadecanol <=> NADH + H+ + Hexadecanal (rxn01781, EC 1.1.1.164, 1.1.1.192)
- NADPH + H+ + 2-trans-Hexadecenal => NADP + Hexadecanal (rxn01782, EC 1.3.1.27)
- Sphinganine 1-phosphate <=> Phosphoethanolamine + Hexadecanal (rxn01783, EC 4.1.2.27)
- 2 H+ + Sphingosine 1-phosphate <=> Phosphoethanolamine + Hexadecanal (rxn04374, EC 4.1.2.27)
- NADPH + H+ + Palmitoyl-CoA <=> NADP + CoA + Hexadecanal (rxn12352)
- O2 + Hexadecanol => H2O2 + Hexadecanal (rxn31905)
- Hexadecanal [inside] <=> Hexadecanal [outside] (rxn33089)
- NADP + Hexadecanol <=> NADPH + H+ + Hexadecanal (rxn54664)
Consumed in:
- NAD + CoA + Hexadecanal <=> NADH + H+ + Palmitoyl-CoA (rxn00944, EC 1.2.1.42)
- H2O + NAD + Hexadecanal => NADH + 2 H+ + Palmitate (rxn01247, EC 1.2.1.48)
- NADP + Hexadecanal <=> NADPH + H+ + Hexadecenal (rxn14226)